Organism: Cryptococcus deneoformans (strain JEC21 / ATCC MYA-565) (Cryptococcus neoformans var. neoformans serotype D)

Member: 3-ketodihydrosphingosine reductase TSC10, gene TSC10 (CNG00270), UniProt P0CR36, EC 1.1.1.102
  3-oxosphinganine + NADPH + H(+) => sphinganine + NADP(+) [RHEA:22640]
  Location: Endoplasmic reticulum membrane; Single-pass membrane protein

Pathway: sphingolipid metabolism (lipid metabolism) in Cryptococcus deneoformans (strain JEC21 / ATCC MYA-565) (Cryptococcus neoformans var. neoformans serotype D).
